Caption: Gene and metabolite association analysis. In the ko00941 pathway, Gene and metabolite association analysis in Z6 vs. HC4 (A), Z6 vs.Z27 (B), and Z27 vs. HC4 (C). In ko00944 pathway, Gene and metabolite association analysis in Z6 vs. HC4 (D), Z6 vs. Z27 (E) and Z6 vs.HC4 (F)
Paper: Integrated metabolomics and transcriptomic analysis of the flavonoid regulatory networks in Sorghum bicolor seeds. Yaxing Zhou, et al. BMC Genomics. 2022;23:619. PMC9414139, F5
Pathway figure: Integrated metabolomics and transcriptomic analysis of the flavonoid regulatory networks in Sorghum bicolor seeds
